Left side:
- 2 x isopentenyl diphosphate [isopentenyl diphosphate(3−)]: CHEBI:128769; formula C5H9O7P2, charge -3; SMILES C=C(C)CCOP(=O)([O-])OP(=O)([O-])[O-]
- (2E,6E)-farnesyl diphosphate [2-trans,6-trans-farnesyl diphosphate(3−)]: CHEBI:175763; formula C15H25O7P2, charge -3; SMILES CC(C)=CCC/C(C)=C/CC/C(C)=C/COP(=O)([O-])OP(=O)([O-])[O-]
Right side:
- (2E,6E,10E,14E)-geranylfarnesyl diphosphate [all-trans-pentaprenyl diphosphate(3−)]: CHEBI:57907; formula C25H41O7P2, charge -3; SMILES CC(C)=CCC/C(C)=C/CC/C(C)=C/CC/C(C)=C/CC/C(C)=C/COP(=O)([O-])OP(=O)([O-])[O-]
- 2 x diphosphate [diphosphate(3−)]: CHEBI:33019; formula HO7P2, charge -3; SMILES O=P([O-])([O-])OP(=O)([O-])O
Reaction SMILES (left to right): C=C(C)CCOP(=O)([O-])OP(=O)([O-])[O-].C=C(C)CCOP(=O)([O-])OP(=O)([O-])[O-].CC(C)=CCC/C(C)=C/CC/C(C)=C/COP(=O)([O-])OP(=O)([O-])[O-]>>CC(C)=CCC/C(C)=C/CC/C(C)=C/CC/C(C)=C/CC/C(C)=C/COP(=O)([O-])OP(=O)([O-])[O-].O=P([O-])([O-])OP(=O)([O-])O.O=P([O-])([O-])OP(=O)([O-])O
Status: approved, chemically balanced.

Enzymes curated in Swiss-Prot (1 proteins, 1 organisms):
- Leucosceptrum canum (Hairy white-wand) (Clerodendron leucosceptrum): GFDPS, Geranylfarnesyl diphosphate synthase, chloroplastic (A0A0U3BRC5; physiological direction left-to-right; experimental; PMID:26941091)

Literature: PMID:26941091

These participants make up RHEA:66852: 2 isopentenyl diphosphate + (2E,6E)-farnesyl diphosphate = (2E,6E,10E,14E)-geranylfarnesyl diphosphate + 2 diphosphate
